MNXR152890: alpha-fluoro-beta-ureidopropionic acid amidohydrolase

Reaction: CO2 (MNXM13) + alpha-Fluoro-beta-alanine (MNXM726453) + NH4(+) (MNXM729302) = H(+) (MNXM1) + alpha-Fluoro-beta-ureidopropionic acid (MNXM7058) + H2O (WATER)
Mass and charge balanced.
EC numbers: 3.5.1.6 (beta-ureidopropionase)

The same reaction in each source database:
- KEGG R08228 (alpha-fluoro-beta-ureidopropionic acid amidohydrolase): alpha-Fluoro-beta-ureidopropionic acid + H2O <=> alpha-Fluoro-beta-alanine + CO2 + Ammonia
- ModelSEED rxn11756 (alpha-fluoro-beta-ureidopropionic acid amidohydrolase; R08228): H2O + 2 H+ + 2-Fluoro-3-ureidopropionic acid = CO2 + NH3 + alpha-Fluoro-beta-alanine
- ModelSEED rxn34692 (alpha-fluoro-beta-ureidopropionic acid amidohydrolase; R_AFLBURPPAAMH): H2O + 2 H+ + 2-Fluoro-3-ureidopropionic acid = CO2 + NH3 + alpha-Fluoro-beta-alanine
